Curated chemical-gene interactions, Comparative Toxicogenomics Database
Organism: Mus musculus

Effects on cell and tissue processes:
- the compound inhibits the reaction [4-(N-methyl-N-nitrosamino)-1-(3-pyridyl)-1-butanone results in increased DNA methylation], in Lung (PMID 1893372)

Compound: 6-phenylhexyl isothiocyanate (MeSH C073279)
